Pathway: polypeptide chain elongation
Organism: Bacillus cereus (strain 03BB102)

Class: Protein biosynthesis

Member: Elongation factor P, gene efp (BCA_4305), UniProt C1ERR9
  Location: Cytoplasm
  Function: Involved in peptide bond synthesis. Stimulates efficient translation and peptide-bond synthesis on native or reconstituted 70S ribosomes in vitro. Probably functions indirectly by altering the affinity of the ribosome for aminoacyl-tRNA, thus increasing their reactivity as acceptors for peptidyl transferase.
  Evidence for the pathway: by sequence model
